Organism: Homo sapiens
Source: OmniPath curated transcription factor targets

Targets, with the resources that list them (41):
- ALPI (alkaline phosphatase, intestinal): CollecTRI, DoRothEA, TRRUST; PMID 12919939
- ATF3 (activating transcription factor 3): ARACNe-GTEx, CollecTRI, DoRothEA, ExTRI, NTNU.Curated, TRRUST; PMID 21205742
- BDKRB2 (bradykinin receptor B2): CollecTRI, DoRothEA, ExTRI, NTNU.Curated, TRRUST; PMID 15632413
- BIRC5 (baculoviral IAP repeat containing 5): CollecTRI, DoRothEA, DoRothEA-A, ExTRI, HTRI, HTRIdb, NTNU.Curated, TRRUST; PMID 19361279
- CCNB1 (cyclin B1): CollecTRI, DoRothEA, ExTRI, GEREDB, NTNU.Curated, TRRUST; PMID 14627709
- CCND1 (cyclin D1): CollecTRI, DoRothEA, DoRothEA-A, ExTRI, HTRI, HTRIdb, NTNU.Curated, TRRUST; PMID 10908361, 11005769, 19737957, 21132436, 21224073, 23861801, 23884787
- CD14 (CD14 molecule): CollecTRI, DoRothEA, TRRUST; PMID 17762869
- CDH1 (cadherin 1): CollecTRI, DoRothEA, ExTRI, NTNU.Curated, Pavlidis2021, ReMap, TRRUST; PMID 20356845, 21746878, 22407433, 22854048, 23376074, 23451207
- CDH5 (cadherin 5): CollecTRI, DoRothEA, ExTRI, NTNU.Curated, TRRUST; PMID 20724706
- CDKN1A (cyclin dependent kinase inhibitor 1A): CollecTRI, DoRothEA, DoRothEA-A, ExTRI, HTRI, HTRIdb, NTNU.Curated, TRRUST; PMID 10749849, 18483411, 18645021, 19737957, 21132436, 21224073, 21652709, 21763782 and 3 more
- CDKN1B (cyclin dependent kinase inhibitor 1B): CollecTRI, DoRothEA, ExTRI, NTNU.Curated, TRRUST; PMID 18559508, 21763782, 22170594
- CDKN1C (cyclin dependent kinase inhibitor 1C): CollecTRI, DoRothEA, TRRUST; PMID 19544095
- CDX2 (caudal type homeobox 2): CollecTRI, DoRothEA, TRRUST; PMID 23202735
- CYP1A1 (cytochrome P450 family 1 subfamily A member 1): CollecTRI, DoRothEA, ExTRI, GEREDB, NTNU.Curated, TRRUST; PMID 9651398
- GDF15 (growth differentiation factor 15): CollecTRI, DoRothEA, ExTRI, NTNU.Curated, TRRUST; PMID 20385121, 22750490
- GPA33 (glycoprotein A33): CollecTRI, DoRothEA, DoRothEA-A, ExTRI, GEREDB, HTRI, HTRIdb, NTNU.Curated, TRRUST; PMID 12853980, 19551868
- HBA1 (hemoglobin subunit alpha 1): TRRUST; PMID 20331458
- HDC (histidine decarboxylase): CollecTRI, DoRothEA, ExTRI, NTNU.Curated, TRRUST; PMID 14670968, 17827213
- HSPA8 (heat shock protein family A (Hsp70) member 8): CollecTRI, DoRothEA, ExTRI, NTNU.Curated, SIGNOR, TRRUST; PMID 18379898
- IFITM3 (interferon induced transmembrane protein 3): CollecTRI, DoRothEA, ExTRI, NTNU.Curated, TRRUST; PMID 21531817
- IL1B (interleukin 1 beta): CollecTRI, CytReg, DoRothEA, ExTRI, NTNU.Curated, TRRUST; PMID 22449968
- IL6 (interleukin 6): CollecTRI, CytReg, DoRothEA, ExTRI, NTNU.Curated, TRRUST; PMID 23846700, 27413250
- IVL (involucrin): CollecTRI, DoRothEA, ExTRI, NTNU.Curated, TRRUST; PMID 23599428
- KRT19 (keratin 19): CollecTRI, DoRothEA, TRRUST; PMID 10859317
- LAMA1 (laminin subunit alpha 1): CollecTRI, DoRothEA, ExTRI, NTNU.Curated, TRRUST; PMID 14634001, 17141338
- LAMA3 (laminin subunit alpha 3): CollecTRI, DoRothEA, ExTRI, GEREDB, NTNU.Curated, ReMap, TRRUST; PMID 11551969
- LXN (latexin): CollecTRI, DoRothEA, TRRUST; PMID 23364479
- MMP2 (matrix metallopeptidase 2): CollecTRI, DoRothEA, TRRUST; PMID 22407433
- NANOG (Nanog homeobox): CollecTRI, DoRothEA, ExTRI, NTNU.Curated, Pavlidis2021, TFactS, TRRUST; PMID 19522013
- ODC1 (ornithine decarboxylase 1): CollecTRI, DoRothEA, ExTRI, GEREDB, NTNU.Curated, TRRUST; PMID 12297499, 15570219
- PFKP (phosphofructokinase, platelet): CollecTRI, DoRothEA, ExTRI, NTNU.Curated, ReMap, TRRUST; PMID 21586797
- PGR (progesterone receptor): KEGG
- RARA (retinoic acid receptor alpha): CollecTRI, DoRothEA, ReMap, TRRUST; PMID 19531492
- SOD1 (superoxide dismutase 1): CollecTRI, DoRothEA, ExTRI, NTNU.Curated, SIGNOR, TRRUST; PMID 23370975
- TAGLN (transgelin): CollecTRI, DoRothEA, NTNU.Curated, TRRUST; PMID 18511453, 19486889
- THBD (thrombomodulin): ARACNe-GTEx, CollecTRI, DoRothEA, GEREDB, SIGNOR, TRRUST; PMID 17339326, 19661484
- TMEM37 (transmembrane protein 37): KEGG
- TP53 (tumor protein p53): CollecTRI, DoRothEA, ExTRI, NTNU.Curated, SIGNOR, TRRUST; PMID 16244670, 17308127, 17659301, 18511453, 21132436
- VDR (vitamin D receptor): ARACNe-GTEx, CollecTRI, DoRothEA, ExTRI, NTNU.Curated, TRRUST; PMID 22677193
- VEGFA (vascular endothelial growth factor A): CollecTRI, DoRothEA, ExTRI, NTNU.Curated, TRRUST; PMID 23451207, 23926105
- ZNF750 (zinc finger protein 750): CollecTRI, DoRothEA, TRRUST; PMID 25228645

Transcription factor: KLF4 (KLF transcription factor 4)
